Reaction: 2-Oxo acid + H2O2 = (S)-2-Hydroxyacid + O2
Not balanced or not checked.
Compounds:
- 2-Oxo acid (MNXM730326; seedM:cpd11625), C2O3*, charge -1, SMILES [*]C(=O)C(=O)[O-]
- H2O2 (MNXM732620; chebi:16240), H2O2, charge 0, SMILES [H]OO[H]
- (S)-2-Hydroxyacid (MNXM732791; seedM:cpd12147), C2H2O3*, charge -1, SMILES [*][C@H](O)C(=O)[O-]
- O2 (MNXM735438; chebi:15379), O2, charge 0, SMILES O=O

The same reaction in each source database:
- ModelSEED: O2 + (S)-2-Hydroxyacid = H2O2 + 2-Oxo acid

Names: (S)-2-Hydroxy-acid:oxygen 2-oxidoreductase; R01341; (S)-2-hydroxy-acid oxidase
EC numbers: 1.1.3.15 ((S)-2-hydroxy-acid oxidase)
Source identifiers: ModelSEED rxn05979
MetaNetX MNXR147254
